Cellulose degradation in Aspergillus niger (strain ATCC MYA-4892 / CBS 513.88 / FGSC A1513)

Class: Glycan metabolism

Member: Probable beta-glucosidase A, gene bglA, UniProt A2RAL4, EC 3.2.1.21
  Hydrolysis of terminal, non-reducing beta-D-glucosyl residues with release of beta-D-glucose.
  Location: Secreted
  Function: Beta-glucosidases are one of a number of cellulolytic enzymes involved in the degradation of cellulosic biomass. Catalyzes the last step releasing glucose from the inhibitory cellobiose (By similarity).
Member: Probable beta-glucosidase D, gene bglD, UniProt A2QPK4, EC 3.2.1.21
  Hydrolysis of terminal, non-reducing beta-D-glucosyl residues with release of beta-D-glucose.
  Location: Secreted
Member: Probable beta-glucosidase I, gene bglI, UniProt A2R989, EC 3.2.1.21
  Hydrolysis of terminal, non-reducing beta-D-glucosyl residues with release of beta-D-glucose.
  Location: Secreted
Member: Probable beta-glucosidase M, gene bglM, UniProt A5ABF5, EC 3.2.1.21
  Hydrolysis of terminal, non-reducing beta-D-glucosyl residues with release of beta-D-glucose.
  Location: Secreted
